Reaction: Acetyl-CoA + 4-Aminoveratrole <-> Coenzyme A + N-Acetyl-3,4-dimethoxyaniline (SABIO-RK)

Mycobacterium smegmatis: arylamine N-acetyltransferase (EC 2.3.1.5), nat (O86309). Source: Cloning and characterization of arylamine N-acetyltransferase genes from Mycobacterium smegmatis and Mycobacterium tuberculosis: increased expression results in isoniazid resistance (PMID 9973365).
  Acetyl-CoA + 4-Aminoveratrole => N-Acetyl-3,4-dimethoxyaniline + Coenzyme A; recombinant; pH 7.5; Km(4-Aminoveratrole) 0.00065 M, Vmax/Km(4-Aminoveratrole) 0.0004167 l g^-1 s^-1